Reaction: H2O + ADPribose <-> AMP + Ribose-phosphate (SABIO-RK)

Arabidopsis thaliana: ADP-ribose diphosphatase (EC 3.6.1.13), NUDT10 (Q6NPD7). Source: Comprehensive analysis of cytosolic Nudix hydrolases in Arabidopsis thaliana (PMID 15878881).
  H2O + ADPribose => Ribose-phosphate + AMP; cofactor Mg2+; recombinant; pH 8, 37 °C; Km(ADPribose) 2.74e-05 ± 2.1e-06 M, concentration(unknown compound) 0.0033 to 0.0167 mg/ml, kcat/Km(ADPribose) 2190 M^-1 s^-1, concentration(ADPribose) 5e-06 to 0.0003 M, kcat 0.06 s^-1, concentration(Mg2+) 0.005 M, Vmax 1.667e-06 ± 1.667e-07 mol s^-1 g^-1
Arabidopsis thaliana: ADP-ribose diphosphatase (EC 3.6.1.13), NUDT2 (Q94B74). Source: Comprehensive analysis of cytosolic Nudix hydrolases in Arabidopsis thaliana (PMID 15878881).
  H2O + ADPribose => AMP + Ribose-phosphate; cofactor Mg2+; recombinant; pH 8, 37 °C; Km(ADPribose) 1.69e-05 ± 2.3e-06 M, concentration(Mg2+) 0.005 M, concentration(unknown compound) 0.0033 to 0.0167 mg/ml, kcat 0.12 s^-1, kcat/Km(ADPribose) 7000 M^-1 s^-1, concentration(ADPribose) 5e-06 to 0.0003 M, Vmax 3.333e-06 ± 1.667e-07 mol s^-1 g^-1
Arabidopsis thaliana: ADP-ribose diphosphatase (EC 3.6.1.13), NUDT6 (Q9SJC4). Source: Comprehensive analysis of cytosolic Nudix hydrolases in Arabidopsis thaliana (PMID 15878881).
  H2O + ADPribose => AMP + Ribose-phosphate; cofactor Mg2+; recombinant; pH 8, 37 °C; concentration(Mg2+) 0.005 M, kcat/Km(ADPribose) 4600 M^-1 s^-1, Km(ADPribose) 2.3e-05 ± 9e-07 M, Vmax 3e-06 ± 1.667e-07 mol s^-1 g^-1, kcat 0.11 s^-1, concentration(ADPribose) 5e-06 to 0.0003 M, concentration(unknown compound) 0.0033 to 0.0167 mg/ml
Arabidopsis thaliana: ADP-ribose diphosphatase (EC 3.6.1.13), NUDT7 (Q9SU14). Source: Comprehensive analysis of cytosolic Nudix hydrolases in Arabidopsis thaliana (PMID 15878881).
  H2O + ADPribose => AMP + Ribose-phosphate; cofactor Mg2+; recombinant; pH 8, 37 °C; concentration(Mg2+) 0.005 M, Km(ADPribose) 2.32e-05 ± 6.3e-06 M, kcat/Km(ADPribose) 5300 M^-1 s^-1, Vmax 4e-06 ± 3.333e-07 mol s^-1 g^-1, concentration(ADPribose) 5e-06 to 0.0003 M, concentration(unknown compound) 0.0033 to 0.0167 mg/ml, kcat 0.12 s^-1
Homo sapiens: Phosphoric diester hydrolases (EC 3.1.4).
  ADPribose + H2O => Ribose-phosphate + AMP; rate law Michaelis-Menten; recombinant; pH 5, 37 °C; concentration(ADPribose) 0 to 0.002 M, concentration(unknown compound) 1e-07 M, kcat/Km(ADPribose) 5956 ± 163.5 M^-1 s^-1, kcat 2.07 ± 0.009 s^-1, Km(ADPribose) 0.0003481 ± 1.11e-05 M, Vmax 2.072e-07 ± 9e-10 M s^-1